# DIOA
Type: synthetic organic

Targets:
- K-Cl cotransporter 1 [SLC12A4] (inhibitor, inhibition, non-selective; human)
- K-Cl cotransporter 2 [SLC12A5] (inhibitor, inhibition, non-selective; human)
- K-Cl cotransporter 3 [SLC12A6] (inhibitor, inhibition, non-selective; human)
- K-Cl cotransporter 4 [SLC12A7] (inhibitor, inhibition, non-selective; human)